Reaction: adenosine 3',5'-bisphosphate (MNXM1103458) + 4-nitrophenyl sulfate (MNXM2618) = 3'-phosphoadenylyl sulfate (MNXM1104555) + 4-nitrophenol (MNXM526)
Mass and charge balanced.

The same reaction in each source database:
- BiGG: H+ + Adenosine 3',5'-bisphosphate + 4-Nitrophenyl sulfate = 3'-Phosphoadenylyl sulfate + 4-Nitrophenol
- Rhea: 4-nitrophenol + 3'-phosphoadenylyl sulfate = 4-nitrophenyl sulfate + adenosine 3',5'-bisphosphate
- SABIO-RK: 3'-Phosphoadenylyl sulfate + p-Nitrophenol = Adenosine 3',5'-bisphosphate + 4-Nitrophenyl sulfate
- VMH: Phosphoadenosine phosphosulfate + 4-nitrophenolate => h + adenosine 3,5-bismonophosphate(4-) + 4-Nitrophenyl sulfate

Names: 4-Nitrophenol Sulfotransferase; aryl sulfotransferase; amine sulfotransferase; estrone sulfotransferase
EC numbers: 2.8.2; 2.8.2.1 (aryl sulfotransferase); 2.8.2.3 (amine sulfotransferase); 2.8.2.4 (estrone sulfotransferase)
Source identifiers: BiGG 4NPHSULT, Rhea 66548, SABIO-RK 7824, VMH 4NPHSULT
MetaNetX MNXR190470
